Oxygen-independent coproporphyrinogen-III oxidase (hemN, PA1546); also called Coprogen oxidase, Coproporphyrinogenase

Organism: Pseudomonas aeruginosa PAO1
Location: Cytoplasm
General function: Involved in coproporphyrinogen oxidase activity
Specific function: Anaerobic transformation of coproporphyrinogen-III into protoporphyrinogen-IX

Pathways:
Porphyrin and chlorophyll metabolism (pae00860)

Metabolites:
5'-Deoxyadenosine; Carbon dioxide; Coproporphyrin III; Coproporphyrinogen III; L-Methionine; Protoporphyrinogen IX; S-Adenosylmethionine

Gene Ontology:
Component: cell part; cytoplasm; intracellular part
Function: binding; catalytic activity; coproporphyrinogen oxidase activity; iron-sulfur cluster binding; metal cluster binding; oxidoreductase activity; oxidoreductase activity, acting on the CH-CH group of donors; oxidoreductase activity, acting on the CH-CH group of donors, oxygen as acceptor
Process: metabolic process; nitrogen compound metabolic process; oxidation reduction; porphyrin biosynthetic process; porphyrin metabolic process; tetrapyrrole metabolic process